Receptor: Synj2
Organism: Mus musculus
Protein name: Polyphosphatidylinositol phosphatase SYNJ2

Ligands in cell-cell communication lists:
1. Rac1 (Ras-related C3 botulinum toxin substrate 1): listed by Ding 2016